Dsg1a
Organism: Mus musculus
Protein name: Desmoglein-1-alpha

Receptors in cell-cell communication lists:
1. Dsc1 (Desmocollin-1): listed by ConnectomeDB2025, NicheNet v1; inferred from the human pair; predicted; PMID 27298358
2. Dsc2 (Desmocollin-2): listed by ConnectomeDB2025, NicheNet v1; inferred from the human pair; predicted; PMID 27298358
3. Dsc3 (Desmocollin-3): listed by ConnectomeDB2025, LIANA mouse consensus; inferred from the human pair; PMID 27298358
4. Cftr (Cystic fibrosis transmembrane conductance regulator): listed by NicheNet v1; predicted
5. Esr1 (Estrogen receptor): listed by NicheNet v1; predicted
6. Grin1 (Glutamate receptor ionotropic, NMDA 1): listed by NicheNet v1; predicted
7. Grin2b (Glutamate receptor ionotropic, NMDA 2B): listed by NicheNet v1; predicted
8. Ntrk1 (High affinity nerve growth factor receptor): listed by NicheNet v1; predicted